Text mining of the figure suggests these Homo sapiens genes: ASNS, MTOR, FAAH, CDH2, WNT3, AQP8

Caption: Functions of FSH signaling in SC proliferation, differentiation and apoptosis. Binding of FSH to FSHR recruits Gɑs to FSHR, activating AC. AC transforms ATP into cAMP, and cAMP binds to regulatory subunits of PKA to release catalytic subunits of PKA. Activated PKA induces the expression of c-Myc and Cyclin D1 to promote SC proliferation (red). c-Myc expression is also upregulated by the PI3K/Akt/mTOR pathway. The cAMP/PKA/ERK pathway leads to the expression of Cyclin D1 only during SC proliferation. Through an unknown pathway, FSH induces the expression of HIF2 to promote c-Myc and Cyclin D1 expression. Moreover, inter-SC junction dynamics are also mediated by FSH signaling (green). FSH induces tPA expression via a cAMP/PKA-dependent pathway and three components of the BTB, N-cadherin, ɑ6β1-integrin and claudin 11, through an unknown pathway. Combined with testosterone, FSH stimulates Gja expression via the Wnt3 pathway. Additionally, FSH participates in SC differentiation (blue). Klf4, NF-κB and ASNS expression are mediated by the cAMP/PKA signaling pathway. HIF1 and Aqp8 expression are mediated by an unknown pathway. HIF1 mainly participates in the glycolytic pathway, and Aqp8 is important for water balance. Finally, the cAMP/PKA-mediated balance of FAAH and DAX1 maintains normal SC apoptosis (orange). The dotted line represents an unknown mechanism. For more information, please see the main text
Paper: Follicle-stimulating hormone signaling in Sertoli cells: a licence to the early stages of spermatogenesis. Jia-Ming Wang, et al. Reprod Biol Endocrinol. 2022;20:97. PMC9250200, F2
Pathway figure: Follicle-stimulating hormone signaling in Sertoli cells: a licence to the early stages of spermatogenesis
